Glycan: (Gal)6 (GlcNAc)6 (LFuc)5 (Man)3 (Asn)1
KEGG glycan G03829

Properties
* Mass: 3409.2 (Asn)
* Composition: (Gal)6 (GlcNAc)6 (LFuc)5 (Man)3 (Asn)1

Cross-references
* CCSD
* GlyTouCan: G21050RT
* JCGGDB: JCGG-STR030910
